# dTMP(2-)
Type: small molecule
Organism: Homo sapiens
Identifier: CHEBI:63528

Curated causal relations that act on it:
1. TK1 (Thymidine kinase, cytosolic) up-regulates the quantity of dTMP(2-) (small molecule) by chemical modification.
  Evidence (PMID 17407781; Homo sapiens): The two dTTP biosynthetic routes are the de novo and the salvage pathways. Human thymidine kinase 1 (hTK1) catalyzes the first enzymatic step in the salvage pathway converting thymidine into thymidine monophosphate.
2. TK2 (Thymidine kinase 2, mitochondrial) up-regulates the quantity of dTMP(2-) (small molecule) by chemical modification.
  Evidence (PMID 25215937; Homo sapiens): Thymidine kinase 2 (TK2, EC 27.1.21) catalyzes the transfer of the γ-phosphate group from ATP to the 5′-hydroxyl group of thymidine (dT), deoxycytidine (dC), or deoxyuridine (dU) to form their corresponding monophosphates.
3. TYMS (Thymidylate synthase) up-regulates the quantity of dTMP(2-) (small molecule) by chemical modification.
  Evidence (PMID 21876188; Homo sapiens): In this pathway, 5,10-methyleneTHF, a one-carbon donor, is generated from serine by SHMT and used for the conversion of dUMP to dTMP in a reaction catalyzed by TYMS. The TYMS-catalyzed reaction generates dihydrofolate, which is converted to THF in an NADPH-dependent manner by DHFR.
4. dUMP(2-) (small molecule) up-regulates the quantity of dTMP(2-) (small molecule) as its precursor.
  Evidence (PMID 21876188; Homo sapiens): In this pathway, 5,10-methyleneTHF, a one-carbon donor, is generated from serine by SHMT and used for the conversion of dUMP to dTMP in a reaction catalyzed by TYMS. The TYMS-catalyzed reaction generates dihydrofolate, which is converted to THF in an NADPH-dependent manner by DHFR.
5. thymidine (small molecule) up-regulates the quantity of dTMP(2-) (small molecule) as its precursor.
  Evidence (PMID 25215937; Homo sapiens): Thymidine kinase 2 (TK2, EC 27.1.21) catalyzes the transfer of the γ-phosphate group from ATP to the 5′-hydroxyl group of thymidine (dT), deoxycytidine (dC), or deoxyuridine (dU) to form their corresponding monophosphates.
  Evidence (PMID 17407781; Homo sapiens): The two dTTP biosynthetic routes are the de novo and the salvage pathways. Human thymidine kinase 1 (hTK1) catalyzes the first enzymatic step in the salvage pathway converting thymidine into thymidine monophosphate.